EC 3.4.17.22: metallocarboxypeptidase D (BRENDA) (part 1 of 2)
Reaction: releases C-terminal Arg and Lys from polypeptides
Class: Hydrolases > Acting on peptide bonds (peptidases) > Metallocarboxypeptidases
Synonyms: Carboxypeptidase D, carboxypeptidase-D, CPD, CPD-N, DCPD, duck carboxypeptidase D, gp180, metallocarboxypeptidase-D, p170, svr

Protein:
- Bos taurus, Rattus norvegicus, Anas platyrhynchos, Homo sapiens, Mus musculus, Anas sp., Gallus gallus, Drosophila sp. (in: flies) [Song 1996, Kuroki 1995, Song 1995, Eng 1998, Xin 1997, Tan 1997, McGwire 1997, Kuroki 1994, Aloy 2001, Novikova 1999, Spangenberg 2001, Yamashita 2006, Hoff 2007, Glebe 2007, Maenz 2007, Abdelmagid 2008, Jin 2013, Lu 2016]
- enzyme expressed in a Pichia pastoris system; Anas sp. [Gomis-Rόth 1999]
- three-day-old duckling; Anas platyrhynchos [Li 2004]
- two different C-terminal tail sequences that result from alternative splicing determine the intracellular distribution of both CPD variants; Drosophila melanogaster [Kalinina 2006]
- CPD (O75976); Homo sapiens [Hoff 2007, Thomas 2017, Garcia-Pardo 2017, Thomas 2015]
- Cpd (O89001); Mus musculus [Singh 2006]
- CPD (Q90240); Anas platyrhynchos [Glebe 2007, Tong 2010]
- Cpd (Q9JHW1); Rattus norvegicus [O'Malley 2005]
- G3HR95; Cricetulus griseus [Hu 2016]
- svr (P42787); Drosophila melanogaster [Sidyelyeva 2006, Sidyelyeva 2010, Lu 2016]

Reaction and mechanism:
- releases C-terminal Arg and Lys from polypeptides (a short region at the N-terminus of domain C (residues 920 to 949) of carboxypeptidase D is critical to Duck hepatitis virus binding and is a major determinent for the host specificity of Duck hepatitis virus infection); Anas sp. [Spangenberg 2001]

Natural substrates and products:
- enzyme is involved in targeting duck hepatitis B virus particles to the secretary pathway for proteolytic cleavage of the viral envelope protein; Anas platyrhynchos [Li 2004]
- production of growth factors and/or growth factor receptors, processing of peptide hormones; Bos taurus [Song 1996]
- releases C-terminal arginine or lysine from polypeptides; Homo sapiens [Abdelmagid 2008]
- the enzyme plays a role in processing of many proteins that transit the secretory pathway; Anas sp. [Novikova 1999]

Substrates and products:
- CPD cleaves C-terminal Lys or Arg from a subset of the peptides. Most of the identified substrates of domain I contain C-terminal Arg, whereas comparable numbers of Lys- and Arg-containing peptides are substrates of domain II. Some peptides with C-terminal basic residues are not cleaved by either domain I or II; Homo sapiens [Garcia-Pardo 2017]
- displays only a very weak binding with duck hepatitis B virus preS; Gallus gallus [Glebe 2007]
- does not interact with duck hepatitis B virus preS; Mus musculus, Homo sapiens [Glebe 2007]
- multicatalytic enzyme with three carboxypeptidase-like domains, although only the first two domains are predicted to be enzymatically active. The enzyme cleaves exclusively C-terminal basic residues. A quantitative peptidomics approach is used to compare the activities of CPD domains I and II towards a large number of peptides. the enzyme cleaves C-terminal Lys or Arg from a subset of the peptides. Most of the identified substrates of domain I contain C-terminal Arg, whereas comparable numbers of Lys- and Arg-containing peptides are substrates of domain II. Some peptides with C-terminal basic residues are not cleaved by either domain I or II, showing the importance of the P1 position for CPD activity. The preference of domain I for C-terminal Arg is validated through molecular docking experiments; Homo sapiens [Garcia-Pardo 2017]
- no substrate: dansyl-Phe-Pro-Arg; Homo sapiens [Garcia-Pardo 2017]
- the enzyme removes only the C-terminal Lys or Arg from peptides, with the first domain more efficient towards Arg and the second domain more efficient towards Lys. Peptides containing Pro in the penultimate position are poorly cleaved. Cleavage of a peptide with Ala in the penultimate position is most efficient, with the order of decreasing efficiency Ala, Met, Ser, Phe, tyr, Trp, Thr, Gln, Asp, Leu, Gly, Pro. There are only minor differences between the first and the second domains regarding the influence of the penultimate amino acid; Anas sp. [Novikova 1999]
- two of the three luminal/extracellular domains exhibit enzymatic carboxypeptidase activity towards unidentified cellular proteins that cross the secretory pathway. The membrane proximal C-domain of CPD is enzymatically inactive and binds duck hepatitis B virus preS with very high affinity; Anas platyrhynchos [Glebe 2007]
- Dansyl-Ala-Arg + H2O -> Dansyl-Ala + Arg; Homo sapiens, Rattus norvegicus [McGwire 1997, O'Malley 2005]
- Dansyl-Leu-Ala-Arg + H2O -> Dansyl-Leu-Ala + Arg; Bos taurus [Song 1996, Song 1995]
- Dansyl-Leu-Arg + H2O -> Dansyl-Leu + Arg; Bos taurus [Song 1995]
- Dansyl-Phe-Ala-Arg + H2O -> Dansyl-Phe-Ala + Arg; Bos taurus, Anas platyrhynchos, Anas sp., Homo sapiens [Song 1996, Song 1995, Eng 1998, Novikova 1999, Garcia-Pardo 2017]
- Dansyl-Phe-Gly-Arg + H2O -> Dansyl-Phe-Gly + Arg; Bos taurus, Anas sp., Homo sapiens [Song 1995, Novikova 1999, Garcia-Pardo 2017]
- Dansyl-Phe-Ile-Arg + H2O -> Dansyl-Phe-Ile + Arg; Bos taurus [Song 1995]
- Dansyl-Phe-Leu-Arg + H2O -> Dansyl-Phe-Leu + Arg; Bos taurus [Song 1996, Song 1995]
- Dansyl-Phe-Phe-Arg + H2O -> Dansyl-Phe-Phe + Arg; Bos taurus, Anas platyrhynchos, Anas sp. [Song 1995, Eng 1998, Novikova 1999]
- Dansyl-Phe-Pro-Arg + H2O -> Dansyl-Phe-Pro + Arg; Bos taurus [Song 1995]
- Dansyl-Pro-Ala-Arg + H2O -> Dansyl-Pro-Ala + Arg; Bos taurus, Anas platyrhynchos, Anas sp. [Song 1996, Song 1995, Eng 1998, Novikova 1999]
- pGlu-Leu-Thr-Phe-Ser-Pro-Asp-Trp-Gly-Lys + H2O -> pGlu-Leu-Thr-Phe-Ser-Pro-Asp-Trp-Gly + Lys (adipokinetic hormone intermediates containing C-terminal basic residues is processed by CPD); Drosophila melanogaster [Sidyelyeva 2010]
- pGlu-Leu-Thr-Phe-Ser-Pro-Asp-Trp-Gly-Lys-Arg + H2O -> pGlu-Leu-Thr-Phe-Ser-Pro-Asp-Trp-Gly-Lys + Arg (adipokinetic hormone intermediates containing C-terminal basic residues is processed by CPD); Drosophila melanogaster [Sidyelyeva 2010]
- Tyr-Gly-Gly-Phe-Leu-Arg + H2O -> Tyr-Gly-Gly-Phe-Leu + Arg; Anas sp. [Novikova 1999]
- Tyr-Gly-Gly-Phe-Leu-Lys + H2O -> Tyr-Gly-Gly-Phe-Leu + Lys; Anas sp. [Novikova 1999]

Metals and ions:
- metallocarboxypeptidase; Bos taurus [Song 1995]
- no activation by CaCl2, MnCl2; Anas platyrhynchos [Eng 1998]
- Cd Cl2 (activation of enzyme form gp170, inhibition of gp180); Anas platyrhynchos [Eng 1998]
- Co2+ (activates); Anas sp. [Novikova 1999]
- CoCl2 (1 mM, activation); Anas platyrhynchos [Eng 1998]
- Zn2+; Anas platyrhynchos [Glebe 2007]
- Zn2+ (two of the three luminal/extracellular domains bind Zn2+-ions); Anas platyrhynchos [Glebe 2007]
- ZnCl2 (1 mM, activation); Anas platyrhynchos [Eng 1998]

Activators (+):
- beta-estradiol (up-regulates CPD mRNA and protein expression); Homo sapiens [Abdelmagid 2008]
- prolactin (up-regulates CPD mRNA and protein expression); Homo sapiens [Abdelmagid 2008]
- transforming growth factor-beta (leads to upregulation of CpD in primary human blood monocytes. Does not upregulate CpD in HepG2 cells); Homo sapiens [Hoff 2007]
- transforming growth factor-beta (upregulates CpD in ANA-1 cells and RAW 264.7 cells); Mus musculus [Hoff 2007]

Inhibitors (-):
- not inhibitory: iodoacetate, phenylmethylsulfonylfluoride, benzamidine, N-tosyl-L-Phe chloromethyl ketone, N- tosyl-L-Lys chloromethyl ketone; Anas platyrhynchos [Eng 1998]
- 1,10-phenanthroline; Bos taurus, Anas platyrhynchos, Rattus norvegicus [Song 1996, Song 1995, Eng 1998, O'Malley 2005]
- 2-mercaptomethyl-3-guanidinoethylthiopropanoic acid; Anas sp. [Novikova 1999]
- 2-mercaptomethyl-3-guanidinoethylthiopropanoic acid (MGTA); Homo sapiens [Abdelmagid 2008]
- 4-[[(3,4-dinitrophenyl)carbonyl]amino]-2-(6-hydroxy-3-oxo-3H-xanthen-9-yl)benzoic acid; Anas sp. [Novikova 1999]
- Aprotinin; Bos taurus [Song 1995]
- CdCl2; Bos taurus [Song 1996, Song 1995]
- CuSO4; Bos taurus [Song 1996, Song 1995]
- DL-2-mercaptomethyl-3-guanidinoethylthiopropanoic acid; Rattus norvegicus [O'Malley 2005]
- dynorphin A; Anas platyrhynchos [Tong 2010]
- EDTA; Bos taurus, Anas sp. [Song 1996, Song 1995, Novikova 1999]
- EGTA; Bos taurus, Anas sp. [Song 1996, Song 1995, Novikova 1999]
- Guanidinoethylmercaptosuccinic acid; Anas sp. [Aloy 2001]
- Guanidinoethylmercaptosuccinic acid (i.e. GEMSA); Bos taurus, Anas platyrhynchos [Song 1996, Eng 1998]
- HgCl2; Bos taurus [Song 1996, Song 1995]
- leupeptin; Bos taurus [Song 1995]
- leupeptin (not inhibitory); Anas platyrhynchos [Eng 1998]
- Met-enkephalin-KK; Anas platyrhynchos [Tong 2010]
- p-chloromercuriphenylsulfonate; Anas platyrhynchos [Eng 1998]
- PCMB; Bos taurus [Song 1995]
- siRNA (downregulates CpD by about 80% in RAW 264.7 cells); Mus musculus [Hoff 2007]
- siRNA (downregulation of CpD by siRNA leads to downregulation of transforming growth factor-beta); Homo sapiens [Hoff 2007]
- small interfering CPD RNA (siCPD RNA); Homo sapiens [Abdelmagid 2008]
- Zn2+ (ZnCl2); Anas sp. [Novikova 1999]

Ki:
- 0.0093 mM for DL-2-mercaptomethyl-3-guanidinoethylthiopropanoic acid; Rattus norvegicus [O'Malley 2005]
- 0.0116 mM for 1,10-phenanthroline; Rattus norvegicus [O'Malley 2005]
- 0.0451 mM for 1,10-phenanthroline; Rattus norvegicus [O'Malley 2005]
- 0.0476 mM for DL-2-mercaptomethyl-3-guanidinoethylthiopropanoic acid; Rattus norvegicus [O'Malley 2005]

KM:
- Km-values of domain 1 and 2; Anas sp. [Novikova 1999]
- 0.0092 mM for Dansyl-Pro-Ala-Arg (wild-type enzyme, pH 6.4, 37°C); Anas sp. [Novikova 1999]
- 0.012 mM for dansyl-Phe-Ala-Arg (enzyme form gp170); Anas platyrhynchos [Eng 1998]
- 0.016 mM for dansyl-Phe-Phe-Arg (wild-type enzyme, pH 6.4, 37°C); Anas sp. [Novikova 1999]
- 0.017 mM for Dansyl-Pro-Ala-Arg (enzyme form gp170); Anas platyrhynchos [Eng 1998]
- 0.021 mM for dansyl-Phe-Phe-Arg (enzyme form gp170); Anas platyrhynchos [Eng 1998]
- 0.023 mM for dansyl-Phe-Ala-Arg (wild-type enzyme, pH 6.4, 37°C); Anas sp. [Novikova 1999]
- 0.0305 mM for Tyr-Gly-Gly-Phe-Leu-Lys (wild-type enzyme, pH 6.4, 37°C); Anas sp. [Novikova 1999]
- 0.042 mM for dansyl-Phe-Leu-Arg (soluble enzyme); Bos taurus [Song 1996]
- 0.047 mM for dansyl-Phe-Gly-Arg (wild-type enzyme, pH 6.4, 37°C); Anas sp. [Novikova 1999]
- 0.048 mM for dansyl-Phe-Leu-Arg; Bos taurus [Song 1995]
- 0.052 mM for Dansyl-Pro-Ala-Arg (membrane-bound enzyme); Bos taurus [Song 1996]
- 0.053 mM for Dansyl-Pro-Ala-Arg (soluble enzyme); Bos taurus [Song 1996]
- 0.054 mM for Dansyl-Pro-Ala-Arg; Bos taurus [Song 1995]
- 0.054 mM for Dansyl-Pro-Ala-Arg (dansyl-Phe-Leu-Arg, membrane- bound enzyme); Bos taurus [Song 1996]
- 0.054 mM for Dansyl-Pro-Ala-Arg (dansyl-Pro-Ala-Arg, enzyme form gp180); Anas platyrhynchos [Eng 1998]
- 0.056 mM for Dansyl-Leu-Ala-Arg; Bos taurus [Song 1995]
- 0.063 mM for Dansyl-Ala-Arg (0.1 M sodium acetate, 37°C); Rattus norvegicus [O'Malley 2005]
- 0.063 mM for dansyl-Phe-Ala-Arg; Bos taurus [Song 1995]
- 0.063 mM for dansyl-Phe-Ala-Arg (dansyl-Phe-Ala-Arg, enzyme form gp180); Anas platyrhynchos [Eng 1998]
- 0.064 mM for Dansyl-Leu-Ala-Arg (membrane-bound enzyme); Bos taurus [Song 1996]
- 0.065 mM for Dansyl-Leu-Ala-Arg (soluble enzyme); Bos taurus [Song 1996]
- 0.073 mM for dansyl-Phe-Ala-Arg (membrane-bound enzyme); Bos taurus [Song 1996]
- 0.085 mM for dansyl-Phe-Ile-Arg; Bos taurus [Song 1995]
- 0.087 mM for dansyl-Phe-Ala-Arg (soluble enzyme); Bos taurus [Song 1996]
- 0.1 mM for dansyl-Phe-Phe-Arg; Bos taurus [Song 1995]
- 0.11 mM for dansyl-Phe-Pro-Arg; Bos taurus [Song 1995]
- 0.115 mM for Tyr-Gly-Gly-Phe-Leu-Arg (wild-type enzyme, pH 6.4, 37°C); Anas sp. [Novikova 1999]
- 0.132 mM for Dansyl-Ala-Arg (0.1 M sodium acetate, 37°C); Rattus norvegicus [O'Malley 2005]
- 0.15 mM for dansyl-Phe-Gly-Arg; Bos taurus [Song 1995]
- 0.153 mM for dansyl-Phe-Ala-Arg (pH 6.5, 37°C, wild-type enzyme); Homo sapiens [Garcia-Pardo 2017]
- 0.153 mM for dansyl-Phe-Ala-Arg (wild-type, pH 6.5, 37°C); Homo sapiens [Garcia-Pardo 2017]
- 0.25 mM for Dansyl-Leu-Arg; Bos taurus [Song 1995]
- 0.319 mM for dansyl-Phe-Ala-Arg (mutant E762Q, pH 6.5, 37°C); Homo sapiens [Garcia-Pardo 2017]
- 0.319 mM for dansyl-Phe-Ala-Arg (pH 6.5, 37°C, mutant enzyme E762Q); Homo sapiens [Garcia-Pardo 2017]
- 0.844 mM for dansyl-Phe-Ala-Arg (mutant E350Q, pH 6.5, 37°C); Homo sapiens [Garcia-Pardo 2017]
- 0.844 mM for dansyl-Phe-Ala-Arg (pH 6.5, 37°C, mutant enzyme E350Q); Homo sapiens [Garcia-Pardo 2017]

kcat:
- turnover numbers of domain 1 and 2; Anas sp. [Novikova 1999]
- 0.002 s-1 for dansyl-Phe-Pro-Arg; Bos taurus [Song 1995]
- 0.0417 s-1 for Dansyl-Leu-Arg; Bos taurus [Song 1995]
- 0.07 s-1 for dansyl-Phe-Ile-Arg; Bos taurus [Song 1995]
- 12.5 s-1 for dansyl-Phe-Ala-Arg (pH 6.5, 37°C, wild-type enzyme); Homo sapiens [Garcia-Pardo 2017]
- 12.5 s-1 for dansyl-Phe-Ala-Arg (wild-type, pH 6.5, 37°C); Homo sapiens [Garcia-Pardo 2017]
- 17 s-1 for dansyl-Phe-Phe-Arg (enzyme form gp170); Anas platyrhynchos [Eng 1998]
- 19 s-1 for dansyl-Phe-Ala-Arg (wild-type enzyme, pH 6.4, 37°C); Anas sp. [Novikova 1999]
- 2.6 s-1 for dansyl-Phe-Gly-Arg (wild-type enzyme, pH 6.4, 37°C); Anas sp. [Novikova 1999]
- 22 s-1 for Dansyl-Pro-Ala-Arg (enzyme form gp180); Anas platyrhynchos [Eng 1998]
- 25 s-1 for Dansyl-Leu-Ala-Arg; Bos taurus [Song 1995]
- 3.07 s-1 for Tyr-Gly-Gly-Phe-Leu-Arg (wild-type enzyme, pH 6.4, 37°C); Anas sp. [Novikova 1999]
- 3.7 s-1 for dansyl-Phe-Phe-Arg (wild-type enzyme, pH 6.4, 37°C); Anas sp. [Novikova 1999]
- 3.97 s-1 for Tyr-Gly-Gly-Phe-Leu-Lys (wild-type enzyme, pH 6.4, 37°C); Anas sp. [Novikova 1999]
- 4.4 s-1 for dansyl-Phe-Gly-Arg; Bos taurus [Song 1995]
- 4.5 s-1 for dansyl-Phe-Leu-Arg; Bos taurus [Song 1995]
- 5.9 s-1 for dansyl-Phe-Phe-Arg; Bos taurus [Song 1995]
- 5.9 s-1 for dansyl-Phe-Phe-Arg (enzyme form gp180); Anas platyrhynchos [Eng 1998]
- 51 s-1 for dansyl-Phe-Ala-Arg (enzyme form gp180); Anas platyrhynchos [Eng 1998]
- 57 s-1 for dansyl-Phe-Ala-Arg (enzyme form gp170); Anas platyrhynchos [Eng 1998]
- 6.7 s-1 for Dansyl-Pro-Ala-Arg (wild-type enzyme, pH 6.4, 37°C); Anas sp. [Novikova 1999]
- 7 s-1 for dansyl-Phe-Ala-Arg (mutant E350Q, pH 6.5, 37°C); Homo sapiens [Garcia-Pardo 2017]
- 7 s-1 for dansyl-Phe-Ala-Arg (pH 6.5, 37°C, mutant enzyme E350Q); Homo sapiens [Garcia-Pardo 2017]
- 8.5 s-1 for dansyl-Phe-Ala-Arg (mutant E762Q, pH 6.5, 37°C); Homo sapiens [Garcia-Pardo 2017]
- 8.5 s-1 for dansyl-Phe-Ala-Arg (pH 6.5, 37°C, mutant enzyme E762Q); Homo sapiens [Garcia-Pardo 2017]

kcat/KM:
- 26.6 mM-1 s-1 for dansyl-Phe-Ala-Arg (pH 6.5, 37°C, mutant enzyme E762Q); Homo sapiens [Garcia-Pardo 2017]
- 27 mM-1 s-1 for dansyl-Phe-Ala-Arg (mutant E762Q, pH 6.5, 37°C); Homo sapiens [Garcia-Pardo 2017]
- 8 mM-1 s-1 for dansyl-Phe-Ala-Arg (mutant E350Q, pH 6.5, 37°C); Homo sapiens [Garcia-Pardo 2017]
- 8.3 mM-1 s-1 for dansyl-Phe-Ala-Arg (pH 6.5, 37°C, mutant enzyme E350Q); Homo sapiens [Garcia-Pardo 2017]
- 81.7 mM-1 s-1 for dansyl-Phe-Ala-Arg (pH 6.5, 37°C, wild-type enzyme); Homo sapiens [Garcia-Pardo 2017]
- 82 mM-1 s-1 for dansyl-Phe-Ala-Arg (wild-type, pH 6.5, 37°C); Homo sapiens [Garcia-Pardo 2017]

Function:
- malfunction (knockdown of endogenous CPD expression in Huh7 HCC cells by RNA interference reduces cell proliferation, blocks the cell cycle at G1 phase, and increases apoptosis); Homo sapiens [Jin 2013]
- malfunction (to investigate the function of the various carboxypeptidase domains (1-3 active or inactive domains), transgenic flies are created expressing specific forms of CPD in the embryonic-lethal svrPG33 mutant. All constructs containing an active carboxypeptidase domain rescue the lethality with varying degrees, and full viability require inactive carboxypeptidase domain-3); Drosophila melanogaster [Sidyelyeva 2010]
- physiological function (Svr regulates the memory formation via insulin pathway in neurosecretory cells outside the mushroom body of brain); Drosophila melanogaster [Lu 2016]
- physiological function (carboxypeptidase D is the only enzyme responsible for antibody C-terminal lysine cleavage in Chinese Hamster Ovary (CHO) cells); Cricetulus griseus [Hu 2016]
- physiological function (the carboxypeptidase D homolog silver regulates memory formation via insulin pathway in Drosophila); Drosophila sp. (in: flies) [Lu 2016]
- physiological function (together with the differences in pH optima, the different substrate specificities of CPD domains I and II allow the enzyme to perform distinct functions in the various locations within the cell); Homo sapiens [Garcia-Pardo 2017]
- physiological function (transfected DCPD could confer duck hepatitis B virus binding to non-duck cell lines which is followed by rapid virus release from cells. Coexpression of furin leads to DCPD cleavage and increases virus retention); Anas platyrhynchos [Tong 2010]
- physiological function (transgenic flies overexpressing active carboxypeptidase domain-1 or -2 are similar to each other and to the viable svr mutants Overexpression of carboxypeptidase domain-1 or -2 reduce the levels of Lys/Arg-extended adipokinetic hormone intermediates. CPD domains-1 and -2 have largely redundant functions in the processing of growth factors, hormones, and neuropeptides); Drosophila melanogaster [Sidyelyeva 2010]

Expression:
- up-regulated (overexpressed in hepatocellular carcinoma); Homo sapiens [Jin 2013]

Localisation:
- CPD contains three luminal/extracellular carboxypeptidase E like domains of about 50 kDa each; Anas platyrhynchos [Glebe 2007]
- cytosol (19% of total activity); Bos taurus [Song 1996]
- cytosol (CPD contains a highly conserved cytoplasmic tail required for accurate retrieval to the trans-Golgi network); Anas platyrhynchos [Glebe 2007]
- endosome (DCPD, glycine decarboxylase and duck Hepatitis B virus large enveloppe protein are colocalized in the endosomal fraction of duck hepatocytes); Anas platyrhynchos [Tong 2010]
- Golgi apparatus (metallocarboxypeptidase D is a membrane-bound component of the trans-Golgi network that cycles to the cell surface through exocytic and endocytic pathways); Homo sapiens [Garcia-Pardo 2017]
- Golgi apparatus (trans-Golgi network); Homo sapiens [Abdelmagid 2008]
- membrane; Bos taurus, Drosophila melanogaster [Song 1996, Sidyelyeva 2006]
- membrane (CPD contains one transmembrane domain); Anas platyrhynchos [Glebe 2007]
- membrane (metallocarboxypeptidase D is a membrane-bound component of the trans-Golgi network that cycles to the cell surface through exocytic and endocytic pathways); Homo sapiens [Garcia-Pardo 2017]
- membrane bound to internal and surface membranes; Anas platyrhynchos [Kuroki 1994]
- nucleus (also detectable in the cytosol after 24 h treatment with interleukin-2); Rattus norvegicus [O'Malley 2005]
- perinuclear space; Rattus norvegicus [O'Malley 2005]
- plasma membrane; Homo sapiens [Abdelmagid 2008]

Source tissue:
- CpD is significantly downregulated in CD14 positive cells isolated from patients with rheumatoid arthritis, Takayasus arteritis, multiple sclerosis, systemic lupus erythematosus as compared to healthy controls; Homo sapiens [Hoff 2007]
- in ACTH-immunoreactive cells outside clustered small cell islands, intermediate/strong carboxypeptidase D immunoreactivity. Within clustered small cell islands and basophil invasion uniformly weak reactivity and common patterns for carboxypeptidase D; Homo sapiens [Yamashita 2006]
- adenohypophysis; Homo sapiens [Yamashita 2006]
- adenohypophysis (ACTH-immunreactive cells outside clustered small cell island (CSCI) show a strong carboxypeptidase D immunoreactivity, whereas ACTH-immunreactive cells in clustered small cell island show uniformly weak reactivity); Homo sapiens [Yamashita 2006]
- adrenal gland; Rattus norvegicus [Song 1996]
- ANA-1 cell (baseline expression); Mus musculus [Hoff 2007]
- brain; Rattus norvegicus [Song 1996]
- cerebellum; Rattus norvegicus [Song 1996]
- cerebral cortex; Rattus norvegicus [Song 1996]
- CHO cell; Cricetulus griseus [Hu 2016]
- colon; Rattus norvegicus [Xin 1997]
- corpus striatum; Rattus norvegicus [Song 1996]
- heart; Rattus norvegicus [Song 1996, Xin 1997]
- Hep-G2 cell (baseline expression); Homo sapiens [Hoff 2007]
- hepatocyte; Anas platyrhynchos [Maenz 2007]
- hepatocyte (CPD is greatly and selectively down regulated in duck hepatitis B virus infected primary hepatocytes); Anas platyrhynchos [Glebe 2007]
- hepatocyte (following prolonged culture of primary hepatocytes, duck carboxypeptidase D expression but not enzyme expression is diminished, which impairs effective duck hepatitis B virus infection); Anas platyrhynchos [Li 2004]
- hepatoma cell (overexpressed in hepatocellular carcinoma); Homo sapiens [Jin 2013]
- hippocampus; Rattus norvegicus [Xin 1997]
- Huh-7 cell; Homo sapiens [Jin 2013]
- hypophysis; Rattus norvegicus, Bos taurus [Song 1996, Song 1995]
- hypothalamus; Rattus norvegicus [Song 1996]
- J774A.1 cell; Mus musculus [McGwire 1997]
- kidney; Rattus norvegicus, Anas platyrhynchos [Song 1996, Glebe 2007]
- liver; Rattus norvegicus, Anas platyrhynchos [Song 1996, Kuroki 1995, Maenz 2007]
- liver (CPD is greatly and selectively down regulated in duck hepatitis B virus infected livers); Anas platyrhynchos [Glebe 2007]
- lung; Rattus norvegicus [Song 1996]
- lymphoma cell line; Rattus norvegicus [O'Malley 2005]
- macrophage; Mus musculus [Hoff 2007]
- macrophage cell line (it is demonstrated that CpD is up-regulated by TGF-beta in murine macrophage cell lines ANA-1 and RAW 264.7 but HepG2 cells - cells not primarily associated with innate immune responses- show only minimal regulation of CpD by TGF-beta); Mus musculus [Hoff 2007]
- MCF-7 cell; Homo sapiens [Abdelmagid 2008]
- monocyte; Homo sapiens [Hoff 2007]
- monocyte (it is demonstrated that CpD is up-regulated by TGF-beta in CD14 + human blood monocytes); Homo sapiens [Hoff 2007]
- ovary; Rattus norvegicus [Xin 1997]
- pancreas; Anas platyrhynchos [Glebe 2007]
- placenta; Rattus norvegicus, Homo sapiens [Song 1996, McGwire 1997]
- placenta (Cpd and CPE are strictly co-localized in the mouse placenta from late mid-gestation to term. While there is no strict overlap between Cpe and Cpd transcripts at the early developmental stages, E8 and E10, from E12 onwards there is no obvious difference in the expression patterns of the two genes. Just like Cpe, Cpd is expressed primarily in decidua and in chorionic plate and yolk sac, with weak expression in the labyrinth. At E18, Cpd is expressed at a level higher than Cpe. In interspecies hybrid placental dysplasia placentas, the expression of Cpd overlapps with that of Cpe. There is no difference in the pattern of expression of Cpd in wild-type and fat placentas at E18. Strong expression in decidua and yolk sac, but weak and diffuse expression in the labyrinth); Mus musculus [Singh 2006]
- prostate gland; Homo sapiens [Thomas 2015]
- RAW-264.7 cell; Mus musculus [Hoff 2007]
- SCHNEIDER-2 cell; Drosophila melanogaster [Kalinina 2006]
- skin fibroblast; Homo sapiens [McGwire 1997]
- spinal cord; Rattus norvegicus [Xin 1997]
- testis; Rattus norvegicus [Xin 1997]

Post-translational modification:
- proteolytic modification (enzyme is cleaved by furin. Proteins sequence reveals a consensus sequence for furin cleavage (RXXR) at positions 166 to 169. Cleavage at this site removes the N-terminal 169 residues to generate a truncated protein of approximately 151 kDa. Substitution of the two arginines with alanine completely abolishes cleavage of DCPD); Anas platyrhynchos [Tong 2010]

Variants:
- CPD mutant lacking the cytoplasmic trans-Golgi network-retrieval signal into primary duck hepatocytes, abolishes duck hepatitis B virus infection of transduced cells; Anas platyrhynchos [Glebe 2007]
- a noninfectious pre-S deletion mutant devoid of the binding region for carboxypeptidase D can be rendered infectious for primary duck hepatocytes by treatment with chymotrypsin; Anas platyrhynchos [Maenz 2007]
- duck CPD (dCPD) like all other CPDs identified, consists of three luminal/extracellular carboxypeptidase E like domains of about 50 kDa each, one transmembrane domain and a highly conserved cytoplasmic tail required for accurate retrieval to the trans-Golgi network. While two of the three luminal/extracellular domains bind Zn2+-ions and exhibit enzymatic carboxypeptidase activity towards yet unidentified cellular proteins that cross the secretory pathway, the membrane proximal C-domain of dCPD is enzymatically inactive and binds duck hepatitis B virus-preS polypeptide with very high affinity; Anas platyrhynchos [Glebe 2007]
- enzyme with mutations in both domains I and II is completely inactive towards all substrates and at all pH values; Homo sapiens [Garcia-Pardo 2017]
- svrPG33 mutants, do not survive past the early larval stage. These mutants have a P-element insertion within exon 1B upstream of the initiation ATG, which greatly reduces mRNA levels of all forms of CPD. Both svr1 and svrpoi mutants are viable, both deletions eliminate enzyme activity of the second CP-like domain and appear to cause the misfolding of the protein. This greatly reduces the levels of the long forms of CPD protein but do not affect the levels of the short forms; Drosophila melanogaster [Sidyelyeva 2006]
- E350Q (critical active site residue in domain I, displays more than 50% activity from pH 5.0-7.5, similar to wild-type); Homo sapiens [Garcia-Pardo 2017]
- E350Q (pH optimum of mutant enzyme is identical to wild-type enzyme, pH-range with 50% of maximal activity is pH 5.0-7.5 compared to pH 5.0-7.0 for wild-type enzyme); Homo sapiens [Garcia-Pardo 2017]
- E350Q/E762Q (completely inactive towards all substrates and at all pH values tested); Homo sapiens [Garcia-Pardo 2017]
- E350Q/E762Q (no detectable enzyme activity at any of the pH values examined); Homo sapiens [Garcia-Pardo 2017]
- E762Q (critical active site residue in domain II, displays more than 50% activity from pH 6.5 to 7.5); Homo sapiens [Garcia-Pardo 2017]
- E762Q (pH optimum of mutant enzyme is pH 7.0, compared to pH 6.5 for wild-type enzyme. pH-range with 50% of maximal activity is pH 6.5-7.5 compared to pH 5.0-7.0 for wild-type enzyme); Homo sapiens [Garcia-Pardo 2017]
- R166A/R169A (enzyme is cleaved by furin. Proteins sequence reveals a consensus sequence for furin cleavage (RXXR) at positions 166 to 169. Cleavage at this site removes the N-terminal 169 residues to generate a truncated protein of approximately 151 kDa. Substitution of the two arginines with alanine completely abolishes cleavage of DCPD); Anas platyrhynchos [Tong 2010]

References:
[Song 1996] Song, L.; Fricker, L.D. Tissue distribution and characterization of soluble and membrane-bound forms of metallocarboxypeptidase D (1996), J. Biol. Chem., 271, 28884-28889.
[Kuroki 1995] Kuroki, K.; Eng, F.; Ishikawa, T.; Turck, C.; Harada, F.; Ganem, D. Gp180, a host cell glycoprotein that binds duck hepatitis B virus particles, is encoded by a member of the carboxypeptidase gene family (1995), J. Biol. Chem., 270, 15022-15028.
[Song 1995] Song, L.; Fricker, L.D. Purification and characterization of carboxypeptidase D, a novel carboxypeptidase E-like enzyme from bovine pituitary (1995), J. Biol. Chem., 270, 25007-25013.
[Eng 1998] Eng, F.J.; Novikova, E.G.; Kuroki, K.; Ganem, D.; Fricker, L.D. gp180, A protein that binds duck hepatitis B virus particles, has metallocarboxypeptidase D-like enzymatic activities (1998), J. Biol. Chem., 273, 8382-8388.
[Xin 1997] Xin, X.; Varlamov, O.; Day, R.; Bridgett, M.M.; Leiter, E.H.; Fricker, L.D. Cloning and sequence analysis of cDNA encoding rat carboxypeptidase D (1997), DNA Cell Biol., 16, 897-909.
[Tan 1997] Tan, F.; Rehli, M.; Krause, S.W.; Skidgel, R.A. Sequence of human carboxypeptidase D reveals it to be a member of the regulatory carboxypeptidase family with three tandem active site domains (1997), Biochem. J., 327, 81-87.
[McGwire 1997] McGwire, G.B.; Tan, F.; Michael, B.; Rehli, M.; Skidgel, R.A. Identification of a membrane-bound carboxypeptidase as the mammalian homolog of duck gp180, a hepatitis B virus-binding protein (1997), Life Sci., 60, 715-724.
[Kuroki 1994] Kuroki, K.; Cheung, M.; Marion, P.L.; Ganem, D. A cell surface protein that binds avian hepatitis B virus particles (1994), J. Virol., 68, 2091-2096.
[Gomis-Rόth 1999] Gomis-Rόth, F.X.; Companys, V.; Qian, Y.; Fricker, L.D.; Vendrell, J.; Aviles, F.X.; Coll, M. Crystal structure of avian carboxypeptidase D domain II: a prototype for the regulatory metallocarboxypeptidase subfamily (1999), EMBO J., 18, 5817-5826.
[Aloy 2001] Aloy, P.; Companys, V.; Vendrell, J.; Aviles, F.X.; Fricker, L.D.; Coll, M.; Gomis-Ruth, F.X. The crystal structure of the inhibitor-complexed carboxypeptidase D domain II and the modeling of regulatory carboxypeptidases (2001), J. Biol. Chem., 276, 16177-16184.
[Novikova 1999] Novikova, E.G.; Eng, F.J.; Yan, L.; Qian, Y.; Fricker, L.D. Characterization of the enzymatic properties of the first and second domains of metallocarboxypeptidase D (1999), J. Biol. Chem., 274, 28887-28892.
[Spangenberg 2001] Spangenberg, H.C.; Lee, H.B.; Li, J.; Tan, F.; Skidgel, R.; Wands, J.R.; Tong, S. A short sequence within domain C of duck carboxypeptidase D is critical for duck hepatitis B virus binding and determines host specificity (2001), J. Virol., 75, 10630-10642.
[O'Malley 2005] O'Malley, P.G.; Sangster, S.M.; Abdelmagid, S.A.; Bearne, S.L.; Too, C.K. Characterization of a novel, cytokine-inducible carboxypeptidase D isoform in haematopoietic tumour cells (2005), Biochem. J., 390, 665-673.
[Sidyelyeva 2006] Sidyelyeva, G.; Baker, N.E.; Fricker, L.D. Characterization of the molecular basis of the Drosophila mutations in carboxypeptidase D. Effect on enzyme activity and expression (2006), J. Biol. Chem., 281, 13844-13852.
[Kalinina 2006] Kalinina, E.; Fontenele-Neto, J.D.; Fricker, L.D. Drosophila S2 cells produce multiple forms of carboxypeptidase D with different intracellular distributions (2006), J. Cell. Biochem., 3, 770-783.
[Li 2004] Li, J.; Tong, S.; Lee, H.B.; Perdigoto, A.L.; Spangenberg, H.C.; Wands, J.R. Glycine decarboxylase mediates a postbinding step in duck hepatitis B virus infection (2004), J. Virol., 78, 1873-1881.
[Singh 2006] Singh, U.; Yu, Y.; Kalinina, E.; Konno, T.; Sun, T.; Ohta, H.; Wakayama, T.; Soares, M.J.; Hemberger, M.; Fundele, R.H. Carboxypeptidase E in the mouse placenta (2006), Differentiation, 74, 648-660.
[Yamashita 2006] Yamashita, M.; Sano, T.; Qian, Z.R.; Kovacs, K.; Horvath, E. Diversity of ACTH- immunoreactive cells in the human adenohypophysis: an immunohistochemical study with special reference to cluster formation and follicular cell association (2006), Endocr. Pathol., 17, 155-164.
[Hoff 2007] Hoff, N.P.; Degrandi, D.; Hengge, U.; Pfeffer, K.; Wurthner, J.U. Carboxypeptidase D: a novel TGF-beta target gene dysregulated in patients with lupus erythematosus (2007), J. Clin. Immunol., 27, 568-579.
[Glebe 2007] Glebe, D.; Urban, S. Viral and cellular determinants involved in hepadnaviral entry (2007), World J. Gastroenterol., 13, 22-38.
[Maenz 2007] Maenz, C.; Chang, S.F.; Iwanski, A.; Bruns, M. Entry of duck hepatitis B virus into primary duck liver and kidney cells after discovery of a fusogenic region within the large surface protein (2007), J. Virol., 81, 5014-5023.
[Abdelmagid 2008] Abdelmagid, S.A.; Too, C.K. Prolactin and estrogen up-regulate carboxypeptidase-D to promote nitric oxide production and survival of MCF-7 breast cancer cells (2008), Endocrinology, 149, 4821-4828.
[Sidyelyeva 2010] Sidyelyeva, G.; Wegener, C.; Schoenfeld, B.P.; Bell, A.J.; Baker, N.E.; McBride, S.M.; Fricker, L.D. Individual carboxypeptidase D domains have both redundant and unique functions in Drosophila development and behavior (2010), Cell. Mol. Life Sci., 67, 2991-3004.
[Tong 2010] Tong, Y.; Tong, S.; Zhao, X.; Wang, J.; Jun, J.; Park, J.; Wands, J.; Li, J. Initiation of duck hepatitis B virus infection requires cleavage by a furin-like protease (2010), J. Virol., 84, 4569-4578.
[Jin 2013] Jin, T.; Fu, J.; Feng, X.J.; Wang, S.M.; Huang, X.; Zhu, M.H.; Zhang, S.H. SiRNA-targeted carboxypeptidase D inhibits hepatocellular carcinoma growth (2013), Cell Biol. Int., 37, 929-939.
[Hu 2016] Hu, Z.; Zhang, H.; Haley, B.; Macchi, F.; Yang, F.; Misaghi, S.; Elich, J.; Yang, R.; Tang, Y.; Joly, J.C.; Snedecor, B.R.; Shen, A. Carboxypeptidase D is the only enzyme responsible for antibody C-terminal lysine cleavage in Chinese hamster ovary (CHO) cells (2016), Biotechnol. Bioeng., 113, 2100-2106 .
[Thomas 2017] Thomas, L.N.; Chedrawe, E.R.; Barnes, P.J.; Too, C.K.L. Prolactin/androgen-inducible carboxypeptidase-D increases with nitrotyrosine and Ki67 for breast cancer progression in vivo, and upregulates progression markers VEGF-C and Runx2 in vitro (2017), Breast Cancer Res. Treat., 164, 27-40 .
[Garcia-Pardo 2017] Garcia-Pardo, J.; Tanco, S.; Diaz, L.; Dasgupta, S.; Fernandez-Recio, J.; Lorenzo, J.; Aviles, F.X.; Fricker, L.D. Substrate specificity of human metallocarboxypeptidase D Comparison of the two active carboxypeptidase domains (2017), PLoS ONE, 12, e0187778 .
[Thomas 2015] Thomas, L.N.; Merrimen, J.; Bell, D.G.; Rendon, R.; Too, C.K. Prolactin- and testosterone-induced carboxypeptidase-D correlates with increased nitrotyrosines and Ki67 in prostate cancer (2015), Prostate, 75, 1726-1736 .
[Lu 2016] Lu, B.; Zhao, Y.; Zhao, J.; Yao, X.; Shuai, Y.; Ma, W.; Zhong, Y. The carboxypeptidase D homolog silver regulates memory formation via insulin pathway in Drosophila (2016), Protein Cell, 7, 606-610 .